Organism: Saccharophagus degradans (strain 2-40 / ATCC 43961 / DSM 17024)

Sub-pathway: L-isoleucine from 2-oxobutanoate
Step 2 of 4: Ketol-acid reductoisomerase (NADP(+)), gene ilvC (Sde_2539), UniProt Q21HN0, EC 1.1.1.86
  (2R)-2,3-dihydroxy-3-methylbutanoate + NADP(+) = (2S)-2-acetolactate + NADPH + H(+) [RHEA:22068]
  (2R,3R)-2,3-dihydroxy-3-methylpentanoate + NADP(+) = (S)-2-ethyl-2-hydroxy-3-oxobutanoate + NADPH + H(+) [RHEA:13493]
  Cofactors: Mg(2+)
  Function: Involved in the biosynthesis of branched-chain amino acids (BCAA). Catalyzes an alkyl-migration followed by a ketol-acid reduction of (S)-2-acetolactate (S2AL) to yield (R)-2,3-dihydroxy-isovalerate. In the isomerase reaction, S2AL is rearranged via a Mg-dependent methyl migration to produce 3-hydroxy-3-methyl-2-ketobutyrate (HMKB). In the reductase reaction, this 2-ketoacid undergoes a metal-dependent reduction by NADPH to yield (R)-2,3-dihydroxy-isovalerate.
  Evidence for the pathway: by sequence model
Step 3 of 4: Dihydroxy-acid dehydratase, gene ilvD (Sde_0358), UniProt Q21NV7, EC 4.2.1.9
  (2R)-2,3-dihydroxy-3-methylbutanoate => 3-methyl-2-oxobutanoate + H2O [RHEA:24809]
  (2R,3R)-2,3-dihydroxy-3-methylpentanoate => (S)-3-methyl-2-oxopentanoate + H2O [RHEA:27694]
  Cofactors: [2Fe-2S] cluster, Mg(2+)
  Evidence for the pathway: by sequence model

Pathway: L-isoleucine biosynthesis (amino-acid biosynthesis) in Saccharophagus degradans (strain 2-40 / ATCC 43961 / DSM 17024).
